MIR580 (Homo sapiens): relations recorded in Comparative Toxicogenomics Database

MIR580 is affected by Arsenic [PMID 25304211]; Silver [PMID 24974767]; birabresib [PMID 30076183].